MNXR137727: Acyl-homoserine-lactone acylase

Reaction: N-(3-oxododecanoyl)-L-homoserine lactone + H2O = 3-oxododecanoate + homoserine lactone
Not balanced or not checked.
Compounds:
- N-(3-oxododecanoyl)-L-homoserine lactone (MNXM12333; chebi:44534), C16H27NO4, charge 0, SMILES CCCCCCCCCC(=O)CC(=O)N[C@H]1CCOC1=O
- H2O (WATER; mnx:WATER), H2O, charge 0, SMILES [H]O[H]
- 3-oxododecanoate (MNXM3172; chebi:29743), C12H21O3, charge -1, SMILES CCCCCCCCCC(=O)CC(=O)[O-]
- homoserine lactone (MNXM7437; seedM:cpd16660)
EC numbers: 3.5.1.97 (acyl-homoserine-lactone acylase)

The same reaction in each source database:
- ModelSEED rxn13797 (Acyl-homoserine-lactone acylase; RXN-10042.c): H2O + N-(3-oxo-dodecanoyl)-L-homoserine lactone = H+ + 3-Oxododecanoate + homoserine lactone
